Type: chemical
Organism: Homo sapiens

Targets:
- [this chemical] down-regulates SYK by chemical inhibition. Other

Regulator: Fostamatinib disodium
Identifier: CID:25008120